YAP/TAZ regulation by lipid metabolism and YAP/TAZ-targets for Lipid metabolism
A Potential Role of YAP/TAZ in the Interplay Between Metastasis and Metabolic Alterations. Hirohito Yamaguchi, et al. Front Oncol. 2020;10:928. PMC7300268, F4

YAP/TAZ regulation by lipid metabolism and YAP/TAZ-targets for Lipid metabolism. SCD1-mediated unsaturated fatty acid activates YAP/TAZ by inhibiting the β-catenin destruction complex via Wnt activation. Palmitic acid inhibits YAP through the mitochondrial damage-mediated cGAS-STING-IRF3-MST1 pathway while it activates YAP-TAZ via palmitoylation of TEAD or F-actin rearrangement. The mevalonate pathway activates YAP/TAZ through geranylgeranylation of RHOA. Lipophagy is also associated with YAP activation likely through the upregulation of LPA, a ligand of GPCR. YAP interacts with SREBP1 and SREBP2 and enhances their transcriptional activity toward FAS and HMGCR. YAP also enhances fatty acid oxidation.

Automatic matches of the figure's words to Homo sapiens gene names (unchecked): LPA, CTNNB1, RHOA, MST1, FAS, HMGCR
Automatic matches of the figure's words to Mus musculus gene names (unchecked): Scd1, Ctnnb1, Rhoa, Mst1, Fas, Hmgcr
